Organism: Pseudomonas savastanoi pv. phaseolicola (strain 1448A / Race 6) (Pseudomonas syringae pv. phaseolicola (strain 1448A / Race 6))

Sub-pathway: dUMP from dCTP (dUTP route)
Step 1 of 2: dCTP deaminase, gene dcd (PSPPH_1381), UniProt Q48LT4, EC 3.5.4.13
  dCTP + H2O + H(+) = dUTP + NH4(+) [RHEA:22680]
  Function: Catalyzes the deamination of dCTP to dUTP.
  Evidence for the pathway: by sequence model
Step 2 of 2: Deoxyuridine 5'-triphosphate nucleotidohydrolase, gene dut (PSPPH_0208), UniProt Q48Q06, EC 3.6.1.23
  dUTP + H2O = dUMP + diphosphate + H(+) [RHEA:10248]
  Cofactors: Mg(2+)
  Function: This enzyme is involved in nucleotide metabolism: it produces dUMP, the immediate precursor of thymidine nucleotides and it decreases the intracellular concentration of dUTP so that uracil cannot be incorporated into DNA.
  Evidence for the pathway: by sequence model

Pathway: dUMP biosynthesis (pyrimidine metabolism) in Pseudomonas savastanoi pv. phaseolicola (strain 1448A / Race 6) (Pseudomonas syringae pv. phaseolicola (strain 1448A / Race 6)).
